DLEC1 (Homo sapiens): relations recorded in Comparative Toxicogenomics Database

DLEC1 is affected by Aflatoxin B2 alpha [PMID 30157460]; aflatoxin B1 [PMID 27153756]; benzo[a]pyrene [PMID 27901495]; bis(2-ethylhexyl) phthalate [PMID 31163220]; ethylparaben [PMID 37690743]; sodium arsenite [PMID 28589171]; testosterone [PMID 33359661].